MNXR170262: reaction in the MetaNetX namespace

Reaction: CDP-choline (MNXM1103046) + 1,2-di-(9Z-hexadecenoyl)-sn-glycerol (MNXM176611) = CMP (MNXM1103302) + H(+) (MNXM1) + 1,2-di-(9Z-hexadecenoyl)-sn-glycero-3-phosphocholine (MNXM69377)
Mass and charge balanced.
Compounds:
- CDP-choline (MNXM1103046; chebi:58779), C14H25N4O11P2, charge -1, SMILES C[N+](C)(C)CCOP(=O)([O-])OP(=O)([O-])OC[C@H]1O[C@@H](N2C=CC(N)=NC2=O)[C@H](O)[C@@H]1O
- 1,2-di-(9Z-hexadecenoyl)-sn-glycerol (MNXM176611; chebi:84417), C35H64O5, charge 0, SMILES CCCCCC/C=C\CCCCCCCC(=O)OC[C@H](CO)OC(=O)CCCCCCC/C=C\CCCCCC
- CMP (MNXM1103302; chebi:60377), C9H12N3O8P, charge -2, SMILES NC1=NC(=O)N([C@@H]2O[C@H](COP(=O)([O-])[O-])[C@@H](O)[C@H]2O)C=C1
- H(+) (MNXM1; mnx:PROTON), H, charge 1, SMILES [H+]
- 1,2-di-(9Z-hexadecenoyl)-sn-glycero-3-phosphocholine (MNXM69377; chebi:83717), C40H76NO8P, charge 0, SMILES CCCCCC/C=C\CCCCCCCC(=O)OC[C@H](COP(=O)([O-])OCC[N+](C)(C)C)OC(=O)CCCCCCC/C=C\CCCCCC

The same reaction in each source database:
- Rhea 54336: 1,2-di-(9Z-hexadecenoyl)-sn-glycerol + CDP-choline = 1,2-di-(9Z-hexadecenoyl)-sn-glycero-3-phosphocholine + CMP + H(+)
